Reaction: (1S,2R,4R)-Neoiso-dihydrocarveol <-> (1S,4R)-Iso-dihydrocarvone (SABIO-RK)